The calciquestrin (CASQ) Family (TC 8.A.88)

Transporter Classification Database family. Class 8: Accessory Factors Involved in Transport; subclass 8.A: Auxiliary transport proteins. Superfamily: LysE Superfamily. 14 transport systems.

8.A.88.1.1  Calciquestrin (CASQ) of 396 aas and 1 TMS. Calsequestrin is a high-capacity (~80 Ca2+ ions), moderate affinity, calcium-binding protein and thus acts as an internal calcium store in muscle. Calcium ions are bound by clusters of acidic residues at the protein surface, often at the interface between subunits. Regulates the release of lumenal Ca2+ via the calcium release channel RYR1; thus playing a role in triggering muscle contraction (Sanchez et al. 2012).
Example: Calciquestrin of Homo sapiens
Protein: CASQ1 (P31415) - Calsequestrin-1 - Homo sapiens (Human) - 1 TMS - Sarcoplasmic reticulum
Structures: 3UOM, 5CRD, 5CRE, 5CRG, 5CRH

8.A.88.1.2  Calciquestrin of 454 aas, a high-capacity, moderate affinity, calcium-binding protein that acts as an internal calcium store in muscle and interacts with a number of transporters.
Example: Calciquestrin of Danio rerio (Zebrafish) (Brachydanio rerio)
Protein: casq1b (F6P0J3) - Calsequestrin - Danio rerio (Zebrafish)

8.A.88.1.3  Calsequestrin-2 of 484 aas
Example: Calsequestring-2 of Ixodes ricinus (Common tick)
Protein: V5IFI8 - Calsequestrin - Ixodes ricinus (Common tick)

8.A.88.1.5  Calsequestrin 2, CSR2, CASQ2 of 399 aas and possibly one N-terminal TMS. While CSR1 (TC# 8.A.88.1.1) is found in the sarcoplasmic reticulum (SR) lumen of skeletal muscle, and possibly in the SR lumen of cardiac muscle (Chen and Kudryashev 2020). CSQ2) is a Ca2+-binding protein suppling Ca2+ for ryanodine receptor Ca2+ release during the excitation-contraction coupling in cardiomyocytes. CSQ2 mutations causes catecholaminergic polymorphic ventricular tachycardia (CPVT2), suggesting that it may function beyond that of a Ca2+ buffer. Fan et al. 2022 identified a non-transmembrane channel in Ca2+-enriched CSQ2 dimers, which facilitates fast Ca2+ mobilization. Using crystallography, they solved the high-resolution structure of Ca2+-bound CSQ2 and discovered that the negatively charged residues at the dimer interface encompassed a tubular channel-like structure, dubbed "tunnel," in which approximately 15 Ca2+ ions aligned across the approximately 5 nm tunnel path. To determine the potential tunnel conductance, the authors developed a graphene-based nanoelectronic technology to connect a CSQ2 dimer into a nanocircuit. In the Tyrode solution containing 1 mM Ca2+, a CSQ2 dimer exhibited a conductance one order of magnitude higher than the background level. This conductance was Ca2+ dependent, and was largely suppressed by the single-residue mutation D309N at the bottleneck region of the tunnel path, indicating that the tunnel conducted Ca2+ fluxes. When the D309N mutant CSQ2 was expressed in wild-type rat cardiomyocytes, isoproterenol treatment induced chaotic Ca2+ waves, delayed after-depolarizations and trigged activities resembling those occurring in CPVT2 models. This dominant negative effect of the CSQ2 mutation agreed well with the structural observation that CSQ2 tunnels were interconnected to form a tunnel network. Thus, CSQ2 builds a nano-highway network for energy-efficient Ca2+ mobilization in the SR. Factors that block the Ca2+ highway may lead to arrhythmogenesis (Fan et al. 2022).
Example: CSR2 of Homo sapiens
Protein: CASQ2 (O14958) - Calsequestrin-2 - Homo sapiens (Human) - Sarcoplasmic reticulum lumen

8.A.88.2.1  Protein disulfide-isomerase A6 of 441 aas and 1 N-terminal TMS. This protein has an internal duplication.
Example: PDI of Larimichthys crocea
Substrates: electron
Protein: KAE8286768.1 - Protein disulfide-isomerase A6 - Larimichthys crocea - 1 TMS

8.A.88.2.2  Endoplasmic reticulum resident protein of 406 aas and one N-terminal TMS.
Example: ERR protein of Anas platyrhynchos (Mallard) (Anas boschas)
Protein: U3IW20 - Uncharacterized protein - Anas platyrhynchos (Mallard) - 1 TMS

8.A.88.2.3  Protein disulfide-isomerase, TMX3, of 454 aas and 2 TMSs, N- and C-terminal. It probably participates in the folding of proteins containing disulfide bonds as a dithiol oxidoreductase because it catalyzes the rearrangement of -S-S- bonds in proteins. (Haugstetter et al. 2005).
Example: TMX3 of Homo sapiens
Substrates: electron
Protein: TMX3 (Q96JJ7) - Protein disulfide-isomerase TMX3 - Homo sapiens (Human) - 1 TMS - Endoplasmic reticulum membrane / Single-pass membrane protein

8.A.88.2.4  Uncharacterized probable protein disulfide oxidoreductase of 455 aas and 1 - 3 TMSs. This protein has an internal duplication.
Example: UP of Ustilaginoidea virens
Protein: KDB12436.1 - disulfide isomerase - Ustilaginoidea virens - 1 TMS

8.A.88.2.5  Thioredoxin-related transmembrane protein 1, TMX1, TMX, TXNDC, TXNDC1, UNQ235/PRO268, of 280 aas and 2 - 4 TMSs, one N-terminal, one C-terminal, and possibly 1 or 2 inbetween (Guerra and Molinari 2020). The ER of mammals contains more than 20 members of the Protein Disulfide Isomerase (PDI) family. These enzymes regulate formation, isomerization and disassembly of covalent bonds between cysteine residues. As such, PDIs ensure protein folding, which is required to attain functional and transport-competent structure, and protein unfolding, which facilitates dislocation of defective gene products across the ER membrane for ER-associated degradation (ERAD). The PDI family includes over a dozen soluble members and few membrane-bound ones. Among the latter are five PDIs grouped in the thioredoxin-related transmembrane (TMX) protein family (Guerra and Molinari 2020).
Example: TMX1 of Homo sapiens
Substrates: electron
Protein: TMX1 (Q9H3N1) - Thioredoxin-related transmembrane protein 1 - Homo sapiens (Human) - 3 TMS - Membrane / Single-pass type I membrane protein

8.A.88.2.6  Thioredoxin-related transmembrane protein 3 (TMX3) of 431 aas and 2 TMSs, N- and C-terminal. It is essential to enable robust expression in Xenopus laevis oocytes of honeybee (Apis mellifera) and bumblebee (Bombus terrestris) as well as fruit fly (Drosophila melanogaster) nAChR heteromers targeted by neonicotinoids and not hitherto robustly expressed. This has enabled the characterization of picomolar target site actions of neonicotinoids, findings important in understanding their toxicity (Ihara et al. 2020).
Example: TMX3 of Drosophila melanogaster
Protein: NP_648847.3 - uncharacterized protein Dmel_CG5027 - Drosophila melanogaster - 1 TMS

8.A.88.2.7  Protein disulfide-isomerase A3, PDIA3, ERP57, ERP60, GRP58, of 505 aas and 1 N-terminal TMS. Protein translocation in the ER via the general secretory pathway (3.A.5) acquires substrate selectivity through ER stress-induced reassembly of translocon auxiliary components including calnexin and ERP57 (Lee et al. 2020).
Example: ERP57 of Homo sapiens
Substrates: protein
Protein: PDIA3 (P30101) - Protein disulfide-isomerase A3 - Homo sapiens (Human) - 1 TMS - Endoplasmic reticulum

8.A.88.2.8  TMX2 of 258 aas and 1 - 3 N-terminal TMS(s). TMX2 potentiates cell viability of hepatocellular carcinoma by promoting autophagy and mitophagy (Zhang et al. 2024). Knowledge on TMX1, TMX2, TMX3, TMX4 and TMX5, their structural features, regulation and roles in biogenesis and control of the mammalian cell's proteome have been summarized (Guerra and Molinari 2020).
Example: TMX2 of Homo sapiens
Protein: AAH93062.1 - TMX2 protein - Homo sapiens - 1 TMS

8.A.88.2.9  
Protein: PKK63543.1

8.A.88.2.10  
Protein: OJD16622.1